carboxypeptidase C
EC 3.4.16.5
Class: Hydrolases > Acting on peptide bonds (peptidases) > Serine-type carboxypeptidases
Also called: carboxypeptidase Y; serine carboxypeptidase I; cathepsin A; lysosomal protective protein; deamidase; lysosomal carboxypeptidase A; phaseolin

Reaction:
Release of a C-terminal amino acid with broad specificity

Comment:
A carboxypeptidase with optimum pH 4.5--6.0, inhibited by diisopropyl fluorophosphate, and sensitive to thiol-blocking reagents (reviewed in [1]). Widely distributed in eukaryotes. Type example of peptidase family S10.

Orthologs:
cathepsin A (carboxypeptidase C) (CTSA, CPY, K13289): human CTSA; budding yeast ATG42, PRC1

History:
EC 3.4.16.5 created 1972 as EC 3.4.12.1, transferred 1978 to EC 3.4.16.1, part transferred 1993 to EC 3.4.16.5 (EC 3.4.16.3 created 1972 as EC 3.4.12.12, transferred 1978 to EC 3.4.16.3, transferred 1992 to EC 3.4.16.1), (EC 3.4.21.13 created 1972, transferred 1978 to EC 3.4.16.1)

References:
Breddam K. Serine carboxypeptidases. A review. Carlsberg Res Commun 51:83-128 (1986)
Valls LA et al. Protein sorting in yeast: the localization determinant of yeast vacuolar carboxypeptidase Y resides in the propeptide. Cell 48:887-97 (1987) PMID:3028649
Jackman HL et al. Inactivation of endothelin I by deamidase (lysosomal protective protein). J Biol Chem 267:2872-5 (1992) PMID:1737744
Miller JJ et al. Purification, subunit structure and inhibitor profile of cathepsin A. J Chromatogr 627:153-62 (1992) PMID:1487525
